Hpca (MGI:MGI:1336200)
Organism: Mus musculus
Type: Gene Ontology causal activity model

Annotated activities:
- Hpca acts causally upstream of or within inner ear development [direct assay: PMID 21795542]
- Hpca has protein binding; input Cyb5r4 [physical interaction: PMID 14739275]